EC 1.14.11 (BRENDA)
MetaCyc pathways: (Kdo)2-lipid A biosynthesis (P. putida); 2,4-dichlorophenoxyacetate degradation; 3-hydroxy-4-methyl-proline biosynthesis; 3-hydroxy-L-homotyrosine biosynthesis; 3-methyl-branched fatty acid alpha-oxidation; 4-chloro-2-methylphenoxyacetate degradation; D-cycloserine biosynthesis; FR-900098 and FR-33289 antibiotics biosynthesis; alpha-tomatine biosynthesis; brassicicene C biosynthesis; coumarins biosynthesis (engineered); curacin A biosynthesis; dehydrophos biosynthesis; domoic acid biosynthesis; esculetin biosynthesis; gibberellin biosynthesis I (non C-3, non C-13 hydroxylation); gibberellin biosynthesis II (early C-3 hydroxylation); gibberellin biosynthesis III (early C-13 hydroxylation); gibberellin biosynthesis IV (Gibberella fujikuroi); gibberellin biosynthesis V; gibberellin inactivation I (2beta-hydroxylation); hectochlorin biosynthesis; kainate biosynthesis; neopentalenoketolactone and pentalenate biosynthesis; nevadensin biosynthesis; pentalenolactone biosynthesis; platensimycin biosynthesis; polymethylated quercetin glucoside biosynthesis I - quercetin series (Chrysosplenium); polymethylated quercetin glucoside biosynthesis II - quercetagetin series (Chrysosplenium); solasodine and soladulcidine biosynthesis
KEGG pathways: Biosynthesis of secondary metabolites; Chlorocyclohexane and chlorobenzene degradation; Diterpenoid biosynthesis; Microbial metabolism in diverse environments